# Cockayne-Pelizaeus-Merzbacher Disease
Organism: Homo sapiens
Source: DisGeNet, disease

Members (2):
LMNB1, PLP1